Arabidopsis thaliana: enzymatic reactions outside pathways, EC 3.7

Source: AraCyc

Reactions:
- (2Z,4E)-2-hydroxy-6-oxonona-2,4-diene-1,9-dioate + H2O <=> (2Z)-2-hydroxypenta-2,4-dienoate + succinate + H+ (EC 3.7.1.14; MHPCHYDROL-RXN)
   enzyme: 2-hydroxy-6-oxonona-2,4-dienedioate hydrolase, encoded by AT1G17430.1, AT5G39220.1; evidence: computational
- a 3-acylpyruvate + H2O <=> a carboxylate + pyruvate + H+ (EC 3.7.1.5; ACYLPYRUVATE-HYDROLASE-RXN)
   enzyme: acylpyruvate hydrolase, encoded by AT4G15940.1, AT3G16700.1; evidence: computational
- (2Z,4E)-2-hydroxy-6-oxohexa-2,4-dienoate + H2O <=> 2-oxopent-4-enoate + formate + H+ (EC 3.7.1.9; 3.7.1.9-RXN)
   enzyme: 2-hydroxymuconate-semialdehyde hydrolase, encoded by AT4G24140.1; evidence: computational
- (1E,2Z)-3-hydroxy-5,9,17-trioxo-4,5:9,10-disecoandrosta-1 (10),2-dien-4-oate + H2O <=> 3-[(3aS,4S,7aS)-7a-methyl-1,5-dioxo-octahydro-1H-inden-4-yl]propanoate + (2Z,4Z)-2-hydroxyhexa-2,4-dienoate + H+ (EC 3.7.1.17; RXN-12718)
   enzyme: AT2G36290.1, encoded by AT2G36290.1; evidence: computational
   enzyme: AT1G74280.1, encoded by AT1G74280.1; evidence: computational
   enzyme: AT3G03240.1, encoded by AT3G03240.1; evidence: computational
   enzyme: AT1G74300.1, encoded by AT1G74300.1; evidence: computational
   enzyme: AT5G41900.1, encoded by AT5G41900.1; evidence: computational
   enzyme: AT5G22460.1, encoded by AT5G22460.1; evidence: computational
   enzyme: 4,5-9,10-diseco-3-hydroxy-5,9,17-trioxoandrosta-1(10),2-diene-4-oate hydrolase, encoded by AT5G21950.6, AT3G48410.2; evidence: computational
   enzyme: AT1G13820.1, encoded by AT1G13820.1; evidence: computational
- 2,6-dioxo-6-phenylhexa-3-enoate + H2O <=> 2-oxopent-4-enoate + benzoate + H+ (EC 3.7.1.8; 3.7.1.8-RXN)
   enzyme: 2,6-dioxo-6-phenylhexa-3-enoate hydrolase, encoded by AT5G22460.1, AT1G74280.1, AT2G36290.1, AT3G10840.1, AT1G74300.1, AT3G03240.1; evidence: computational
   enzyme: 2-hydroxy-6-oxo-6-phenyl-2,4-hexadienoate hydrolase, encoded by AT3G48410.2, AT5G21950.6; evidence: computational
- (2Z,4E,7E)-2-hydroxy-6-oxonona-2,4,7-triene-1,9-dioate + H2O <=> (2Z)-2-hydroxypenta-2,4-dienoate + fumarate + H+ (EC 3.7.1.14; RXN-12070)
   enzyme: 2-hydroxy-6-oxonona-2,4-dienedioate hydrolase, encoded by AT5G39220.1, AT1G17430.1; evidence: computational
